Summary of apolipoprotein B mRNA editing enzyme catalytic polypeptide‐like (APOBEC)3B transcriptional regulations in cancer cells
Apolipoprotein B mRNA editing enzyme catalytic polypeptide‐like family genes activation and regulation during tumorigenesis. Jianlong Gao, et al. Cancer Sci. 2018 Aug;109(8):2375-2382. PMC6113426, F3

Summary of apolipoprotein B mRNA editing enzyme catalytic polypeptide‐like (APOBEC)3B transcriptional regulations in cancer cells. APOBEC3B is the main source of mutagenesis in multiple types of cancer. High expression of APOBEC3B and elevated activity have been reported in HER2+ breast cancer, human papillomavirus (HPV)+ cervical cancer, and head and neck squamous carcinoma. Nuclear factor kappa B (NF‐κB) pathway activation, DNA replication stress and HPV E6/7 oncoproteins and mutant p53 are able to turn on APOBEC3B expression. In contrast, WT p53 activation suppresses APOBEC3B expression through p21‐mediated transcriptional suppressive complexes occupancy of promoter region of APOBEC3B., AID, activation‐induced deaminase; IFN, interferon; TNF, tumor necrosis factor

Candidate Homo sapiens genes, from OCR of the figure and alias matching: TNF, PC, ATR, ATM, RELB, E2F4, LIN9
Candidate Mus musculus genes, from OCR of the figure and alias matching: Tnf, pk, pc, Atr, Atm, Relb, E2f4, Lin9, Apk
